Camalexin synthase (Bifunctional dihydrocamalexate synthase/camalexin synthase, CYP71B15, UniProt Q9LW27)

Organism: Arabidopsis thaliana
EC: 1.14.19.52

Function
Multifunctional enzyme involved in the biosynthesis of the indole-derived phytoalexin camalexin. Catalyzes two reactions, the formation of dihydrocamalexate from indole-3-acetonitrile-cysteine conjugate and the oxidative decarboxylation of dihydrocamalexate which is the final step in camalexin biosynthesis. Required for the resistance to the fungal pathogens A.brassicicola, B.cinerea, B.elliptica, B.tulipae, L.maculans and Colletotrichum higginsianum. Seems not to be required for resistance to P.syringae, P.porri, and not involved in age-related resistance.

Reactions catalysed
2-(cystein-S-yl)-2-(1H-indol-3-yl)-acetonitrile + Oxygen + [Reduced NADPH---hemoprotein reductase] => Hydrogen cyanide + 2 Water + Hydrogen Ion + (R)-dihydrocamalexate
(R)-dihydrocamalexate + [Reduced NADPH---hemoprotein reductase] + Oxygen + Hydrogen Ion => Camalexin + Carbon dioxide + [Oxidized NADPH---hemoprotein reductase] + 2 Water